Pathway: gluconeogenesis
Organism: Flavobacterium johnsoniae (strain ATCC 17061 / DSM 2064 / JCM 8514 / BCRC 14874 / CCUG 350202 / NBRC 14942 / NCIMB 11054 / UW101) (Cytophaga johnsonae)

Class: Carbohydrate biosynthesis

Member: Fructose-1,6-bisphosphatase class 1, gene fbp (Fjoh_0533), UniProt A5FMJ5, EC 3.1.3.11
  beta-D-fructose 1,6-bisphosphate + H2O = beta-D-fructose 6-phosphate + phosphate [RHEA:11064]
  Cofactors: Mg(2+)
  Location: Cytoplasm
  Evidence for the pathway: by sequence model
Member: Phosphoenolpyruvate carboxykinase (ATP), gene pckA (Fjoh_1366), UniProt A5FK68, EC 4.1.1.49
  oxaloacetate + ATP = phosphoenolpyruvate + ADP + CO2 [RHEA:18617]
  Cofactors: Mn(2+)
  Location: Cytoplasm
  Evidence for the pathway: by sequence model
Member: Triosephosphate isomerase, gene tpiA (Fjoh_3504), UniProt A5FE44, EC 5.3.1.1
  D-glyceraldehyde 3-phosphate = dihydroxyacetone phosphate [RHEA:18585]
  Location: Cytoplasm
  Evidence for the pathway: by sequence model
